Vitivirus coat protein
KEGG ortholog K27004
